MNXR186953: reaction in the MetaNetX namespace

Reaction: 2,6,7,4'-tetrahydroxyisoflavanone (MNXM5445) + Flavin (MNXM729101) + H2O (WATER) = (2S)-6,7,4'-trihydroxyflavanone (MNXM5563) + Reduced flavin (MNXM728242) + O2 (MNXM735438)
Not balanced or not checked.
Compounds:
- 2,6,7,4'-tetrahydroxyisoflavanone (MNXM5445; chebi:80397), C15H12O6, charge 0, SMILES O=C1C2=CC(O)=C(O)C=C2OC(O)C1C1=CC=C(O)C=C1
- Flavin (MNXM729101; seedM:cpd11630), C12H9N4O2*, charge 0, SMILES [*]N1C2=CC(C)=C(C)C=C2N=C2C(=O)NC(=O)N=C21
- H2O (WATER; mnx:WATER), H2O, charge 0, SMILES [H]O[H]
- (2S)-6,7,4'-trihydroxyflavanone (MNXM5563; metacycM:CPD-6996), C15H12O5, charge 0, SMILES O=C1C[C@@H](C2=CC=C(O)C=C2)OC2=CC(O)=C(O)C=C12
- Reduced flavin (MNXM728242; seedM:cpd21035), C12H11N4O2*, charge 0, SMILES [*]N1C2=CC(C)=C(C)C=C2NC2C(=O)NC(=O)N=C21
- O2 (MNXM735438; chebi:15379), O2, charge 0, SMILES O=O

The same reaction in each source database:
- ModelSEED rxn46584: O2 + 6,7,4'-Trihydroxyflavanone + Reduced flavin = H2O + H+ + Flavin + 2,6,7,4'-Tetrahydroxyisoflavanone
